# Metabolism and Physiological Effects of N-Acetyl-1-Methylhistidine (SMP0126802, PW128406)

Organism: Homo sapiens
Category: Metabolite Pathway / Metabolic

## Description
N-Acetyl-1-methylhistidine belongs to the class of organic compounds known as histidine and derivatives. Histidine and derivatives are compounds containing histidine or a derivative thereof resulting from a reaction of histidine at the amino group or the carboxy group, or from the replacement of any hydrogen of glycine by a heteroatom. N-Acetyl-1-methylhistidine is an acetylated derivative of 1-methylhistidine and a very strong basic compound (based on its pKa). It has been found to be associated with chronic kidney disease: the higher the N-acetyl-1-methylhistidine levels, the lower the estimated glomerular filtration rate. This could make N-acetyl-1-methylhistidine a biomarker for chronic kidney disease. Higher circulating levels of five of these N-acetylated amino acids, namely, N-δ-acetylornithine, N-acetyl-1-methylhistidine, N-acetyl-3-methylhistidine, N-acetylhistidine, and N2,N5-diacetylornithine, were associated with kidney failure. The NAT8 gene has been associated with 14 N-acetylated amino acids, including N-Acetyl-3-methylhistidine.

## Proteins
Solute carrier family 22 member 7 (SLC22A7, Q9Y694)

## Compounds and other labels in the diagram
1-Methylhistidine; Acetyl-CoA; Coenzyme A; Hydrogen; L-Histidine; S-Adenosylhomocysteine; S-Adenosylmethionine

## References
PMID 26317986, PMID 34986597, PMID 24625756, PMID 33380473, PMID 15901346, PMID 14702039, PMID 14574404